# RARA+CRABP2
Organism: Homo sapiens

Ligands in cell-cell communication lists:
RA (made or released through ALDH1A1+ALDH1A1): listed by CellChatDB v2; RA signalling; non-protein signaling
RA (made or released through ALDH1A2): listed by CellChatDB v2; RA signalling; non-protein signaling
RA (made or released through ALDH1A3): listed by CellChatDB v2; RA signalling; non-protein signaling
atRetinoicAcid (made or released through ALDH1A1): listed by CellPhoneDB v5; Signaling by Retinoic Acid; ligand-receptor
atRetinoicAcid (made or released through ALDH1A2): listed by CellPhoneDB v5; Signaling by Retinoic Acid; ligand-receptor
atRetinoicAcid (made or released through ALDH1A3): listed by CellPhoneDB v5; Signaling by Retinoic Acid; ligand-receptor